A human gene variant entry

Variations:
* mutation P345L; COSM: 142849
* mutation L106R; COSM: 142850
* mutation G425S; COSM: 4387483

Networks:
* WNT signaling (cancer) (nt06215)
* Hepatocellular carcinoma (nt06263)
* WNT signaling (nt06505)

Diseases:
* Hepatocellular carcinoma (H00048)

This variant is AXIN1 mutation.
KEGG variant 8312v1, Homo sapiens
Type: Loss of function
Gene: AXIN1  axin-1 isoform a

References:
* Satoh S et al. AXIN1 mutations in hepatocellular carcinomas, and growth suppression in cancer cells by virus-mediated transfer of AXIN1. Nat Genet 24:245-50 (2000) doi:10.1038/73448
* Salahshor S and Woodgett JR. The links between axin and carcinogenesis. J Clin Pathol 58:225-36 (2005) doi:10.1136/jcp.2003.009506
* Taniguchi K et al. Mutational spectrum of beta-catenin, AXIN1, and AXIN2 in hepatocellular carcinomas and hepatoblastomas. Oncogene 21:4863-71 (2002) doi:10.1038/sj.onc.1205591
* Mazzoni SM and Fearon ER. AXIN1 and AXIN2 variants in gastrointestinal cancers. Cancer Lett 355:1-8 (2014) doi:10.1016/j.canlet.2014.09.018
* Li J et al. Alterations of axis inhibition protein 1 (AXIN1) in hepatitis B virus-related hepatocellular carcinoma and overexpression of AXIN1 induces apoptosis in hepatocellular cancer cells. Oncol Res 20:281-8 (2013) doi:10.3727/096504013X13639794277608
